Pathway: glycine biosynthesis
Organism: Campylobacter hominis (strain ATCC BAA-381 / DSM 21671 / CCUG 45161 / LMG 19568 / NCTC 13146 / CH001A)

Class: Amino-acid biosynthesis

Sub-pathway: glycine from L-serine
Step 1 of 1: Serine hydroxymethyltransferase, gene glyA (CHAB381_1647), UniProt A7I3S9, EC 2.1.2.1
  (6R)-5,10-methylene-5,6,7,8-tetrahydrofolate + glycine + H2O = (6S)-5,6,7,8-tetrahydrofolate + L-serine [RHEA:15481]
  Cofactors: pyridoxal 5'-phosphate
  Location: Cytoplasm
  Function: Catalyzes the reversible interconversion of serine and glycine with tetrahydrofolate (THF) serving as the one-carbon carrier. This reaction serves as the major source of one-carbon groups required for the biosynthesis of purines, thymidylate, methionine, and other important biomolecules. Also exhibits THF-independent aldolase activity toward beta-hydroxyamino acids, producing glycine and aldehydes, via a retro-aldol mechanism.
  Evidence for the pathway: by sequence model
